Reaction: a hydroxy polyunsaturated fatty acid + NADP(+) + H2O = a hydroperoxy polyunsaturated fatty acid + NADPH
Not balanced or not checked.
Compounds:
- a hydroxy polyunsaturated fatty acid (MNXM162646; chebi:131871), CHO3*, charge -1, SMILES O=C([O-])[*]O
- NADP(+) (MNXM5; chebi:58349), C21H25N7O17P3, charge -3, SMILES NC(=O)C1=CC=C[N+]([C@@H]2O[C@H](COP(=O)([O-])OP(=O)([O-])OC[C@H]3O[C@@H](N4C=NC5=C4N=CN=C5N)[C@H](OP(=O)([O-])[O-])[C@@H]3O)[C@@H](O)[C@H]2O)=C1
- H2O (WATER; mnx:WATER), H2O, charge 0, SMILES [H]O[H]
- a hydroperoxy polyunsaturated fatty acid (MNXM16642; chebi:134019), CHO4*, charge -1, SMILES O=C([O-])[*]OO
- NADPH (MNXM738702; chebi:57783), C21H26N7O17P3, charge -4, SMILES NC(=O)C1=CN([C@@H]2O[C@H](COP(=O)([O-])OP(=O)([O-])OC[C@H]3O[C@@H](N4C=NC5=C4N=CN=C5N)[C@H](OP(=O)([O-])[O-])[C@@H]3O)[C@@H](O)[C@H]2O)C=CC1

The same reaction in each source database:
- Rhea: a hydroperoxy polyunsaturated fatty acid + NADPH + H(+) = a hydroxy polyunsaturated fatty acid + NADP(+) + H2O

Names: hydroperoxy fatty acid reductase
EC numbers: 1.11.1.22 (hydroperoxy fatty acid reductase)
Source identifiers: Rhea 50876
MetaNetX MNXR169573
